Ethylbenzene: biotransformation pathway (enviPath, EAWAG-BBD)

Ethylbenzene often enters the environment as a result of petroleum-based industrial discharges or spills; it can be a component of the "mixed xylene" solutions contained therein. The compound is also used in the manufacturing of styrene and synthetic polymers. The anaerobic degradation of ethylbenzene is documented elsewhere in the EAWAG-BBD, and here the aerobic catabolism proceeds via two primary pathways. Pseudomonas sp. strain NCIB 10643 has been shown to utilize a wide range of n-alkylbenzenes (C2-C7), of which ethylbenzene is a single example. This degradation is initiated by a dioxygenation of the aromatic ring, leading to an extradiol ring cleavage. It is reported by [http://www.ncbi.nlm.nih.gov/pubmed/8795196|Lee & Gibson (1996)] that napthalene dioxygenase exhibits a highly relaxed substrate specificity and is capable of aerobically degrading ethylbenzene to styrene and/or 2-hydroxyacetophenone. Information concerning the further degradation of 2-hydroxyacetophenone is not available, though 4-hydroxyacetophenone can undergo aerobic biodegradation. Naphthalene dioxygenase has many other catalytic abilities, which are documented in a table of the Reactions of Naphthalene 1,2-Dioxygenase.